MNXR143251: Murein polymerizing transglycosylase 2 (three linked units)

Reaction: undecaprenyl diphosphate (MNXM1364680) + Three linked disacharide pentapeptide murein units (uncrosslinked, middle of chain) (MNXM740231) = 2 H(+) (MNXM1) + Undecaprenyl-diphospho-N-acetylmuramoyl-(N-acetylglucosamine)-L-ala-D-glu-meso-2,6-diaminopimeloyl-D-ala-D-ala (MNXM739668) + Two linked disacharide pentapeptide murein units (uncrosslinked, middle of chain) (MNXM741014)
Mass and charge balanced.
Compounds:
- undecaprenyl diphosphate (MNXM1364680; chebi:53042), C55H92O7P2, charge 0, SMILES CC(C)=CCCC(C)=CCCC(C)=CCCC(C)=CCCC(C)=CCCC(C)=CCCC(C)=CCCC(C)=CCCC(C)=CCCC(C)=CCCC(C)=CCOP(=O)(O)OP(=O)(O)O
- Three linked disacharide pentapeptide murein units (uncrosslinked, middle of chain) (MNXM740231; biggM:murein5p5p5p), C120H186N24O63, charge -6, SMILES CC(=O)NC1=COC(CO)C(OC2OC(CO)C(OC3OC(CO)C(OC4OC(CO)C(OC5OC(CO)C(OC6OC(CO)C(O)C(O)C6NC(C)=O)C(OC(C)C(=O)NC(C)C(=O)NC(CCC(=O)[O-])C(=O)NC(CCCC([NH3+])C(=O)[O-])C(=O)NC(C)C(=O)NC(C)C(=O)[O-])C5NC(C)=O)C(O)C4NC(C)=O)C(OC(C)C(=O)NC(C)C(=O)NC(CCC(=O)[O-])C(=O)NC(CCCC([NH3+])C(=O)[O-])C(=O)NC(C)C(=O)NC(C)C(=O)[O-])C3NC(C)=O)C(O)C2NC(C)=O)C1OC(C)C(=O)NC(C)C(=O)NC(CCC(=O)[O-])C(=O)NC(CCCC([NH3+])C(=O)[O-])C(=O)NC(C)C(=O)NC(C)C(=O)[O-]
- H(+) (MNXM1; mnx:PROTON), H, charge 1, SMILES [H+]
- Undecaprenyl-diphospho-N-acetylmuramoyl-(N-acetylglucosamine)-L-ala-D-glu-meso-2,6-diaminopimeloyl-D-ala-D-ala (MNXM739668; biggM:uaagmda), C95H152N8O28P2, charge -4, SMILES CC(=O)NC1C(OC2C(CO)OC(OP(=O)([O-])OP(=O)([O-])OCC=C(C)CCC=C(C)CCC=C(C)CCC=C(C)CCC=C(C)CCC=C(C)CCC=C(C)CCC=C(C)CCC=C(C)CCC=C(C)CCC=C(C)C)C(NC(C)=O)C2OC(C)C(=O)NC(C)C(=O)NC(CCC(=O)[O-])C(=O)NC(CCCC([NH3+])C(=O)[O-])C(=O)NC(C)C(=O)NC(C)C(=O)[O-])OC(CO)C(O)C1O
- Two linked disacharide pentapeptide murein units (uncrosslinked, middle of chain) (MNXM741014; biggM:murein5p5p), C80H124N16O42, charge -4, SMILES CC(=O)NC1=COC(CO)C(OC2OC(CO)C(OC3OC(CO)C(OC4OC(CO)C(O)C(O)C4NC(C)=O)C(OC(C)C(=O)NC(C)C(=O)NC(CCC(=O)[O-])C(=O)NC(CCCC([NH3+])C(=O)[O-])C(=O)NC(C)C(=O)NC(C)C(=O)[O-])C3NC(C)=O)C(O)C2NC(C)=O)C1OC(C)C(=O)NC(C)C(=O)NC(CCC(=O)[O-])C(=O)NC(CCCC([NH3+])C(=O)[O-])C(=O)NC(C)C(=O)NC(C)C(=O)[O-]

The same reaction in each source database:
- BiGG MPTG2ex (Murein polymerizing transglycosylase 2 (three linked units)): H+ + Three linked disacharide pentapeptide murein units (uncrosslinked, middle of chain) + Undecaprenyl diphosphate = Two linked disacharide pentapeptide murein units (uncrosslinked, middle of chain) + Undecaprenyl-diphospho-N-acetylmuramoyl-(N-acetylglucosamine)-L-ala-D-glu-meso-2,6-diaminopimeloyl-D-ala-D-ala
